A drug

Properties:
- Formula: C19H25N7O2
- Exact mass: 383.2070
- Mol weight: 383.45

Efficacy:
- Antidiabetic, Dipeptidyl peptidase-4 (DPP-4) inhibitor

Diseases:
- Type 2 diabetes mellitus

Targets:
- DPP4 (CD26)

Pathways of the targets:
- Protein digestion and absorption (hsa04974)

Class:
- Antidiabetic agent
- DG02044  Hypoglycemic agent
- DG01601  DPP-4 inhibitor

The drug described above: Anagliptin (JAN/INN)
KEGG drug D09780

Classification:
- Therapeutic category of drugs in Japan > 3  Agents affecting metabolism > 39  Other agents affecting metabolism > 396  Antidiabetic agents > 3969  Others
- Drug groups > Antidiabetic agent > DG02044  Hypoglycemic agent > DG01601  DPP-4 inhibitor
- Drug classes > Antidiabetic agent > DG01601  DPP-4 inhibitor
- Drug classes > Antidiabetic agent > DG02044  Hypoglycemic agent
- Target-based classification of drugs > Peptidases and inhibitors > Serine peptidases > Prolyl oligopeptidase family > DPP4 (CD26)
- New drug approvals in Japan [br08318.html] > Drugs with new active ingredients
- New drug approvals in the USA, Europe and Japan [br08328.html] > Approval dates by FDA, EMA and PMDA

Comment:
- Therapeutic category: 3969
- Product: D09780<JP>
- Product (mixture): D11109<JP>

Cross-references:
- CAS: 739366-20-2
- PubChem: 124490520
- PDB-CCD: SKK[PDBj]
- LigandBox: D09780
